Relations of Homo sapiens INTS1 in Comparative Toxicogenomics Database, through Pathway Commons
This database curates links between chemicals and genes. Its gene-to-gene pairs are inferred by rule, often only because both genes are linked to the same chemical, so the cited papers may not show a direct effect.

INTS1 has its expression controlled by NAT10 [PMID 35877022].
INTS1 has its state changed by AQP7 [PMID 11972053, 32406909]; AQP9 [PMID 11972053, 19341753, 32406909]; AS3MT [PMID 28537708, 32406909]; CTSL [PMID 23968587, 32406909]; GSTO1 [PMID 16930657, 32406909]; PNP [PMID 12928150, 19248796, 32406909]; SLCO1B1 [PMID 16479312, 32406909].
INTS1 is affected by (+)-catechin [PMID 24763279]; 2-methylcholine [PMID 21179406]; 5-aza-2'-deoxycytidine [PMID 28458013]; FR900359 [PMID 37730182]; Selenium [PMID 19244175]; acrylamide [PMID 32763439]; aflatoxin B1 [PMID 28458013, 30157460]; arsenite(3-) [PMID 32406909]; benzo[a]pyrene [PMID 27901495, 30157460]; bisphenol A [PMID 31601247, 33376534]; bisphenol F [PMID 31601247]; caffeine [PMID 35688186]; cisplatin [PMID 27392435, 27594783]; dicrotophos [PMID 28302478]; fulvestrant [PMID 31601247]; hydrogen peroxide [PMID 21179406]; ozone [PMID 35430440]; paracetamol [PMID 29067470, 33387578]; sodium arsenite [PMID 34032870]; valproic acid [PMID 29154799].
INTS1 is in a complex with G3BP1.